MNXR156462: Exchange of Cholesterol-Ester-Palm

Reaction: cholesteryl hexadecanoate (MNXM730833) [side 1] = cholesteryl hexadecanoate (MNXM730833) [side 2]
Mass and charge balanced. Transport between compartments.
Compounds:
- cholesteryl hexadecanoate (MNXM730833; chebi:3663), C43H76O2, charge 0, SMILES CCCCCCCCCCCCCCCC(=O)O[C@H]1CC[C@@]2(C)C(=CC[C@H]3[C@@H]4CC[C@H]([C@H](C)CCCC(C)C)[C@@]4(C)CC[C@@H]32)C1

The same reaction in each source database:
- BiGG EX_HC02020_e (Exchange of Cholesterol-Ester-Palm): Cholesterol-ester-palm [model boundary] = Cholesterol-ester-palm [extracellular]
- BiGG HC02020te (Transport of Cholesterol-Ester-Palm, Extracellular Space, within Lipoproteins): Cholesterol-ester-palm [extracellular] = Cholesterol-ester-palm [cytosol]
- BiGG HC02020tr (Transport of Cholesterol-Ester-Palm, Endoplasmatic Reticulum, within Lipoproteins): Cholesterol-ester-palm [cytosol] = Cholesterol-ester-palm [endoplasmic reticulum]
- VMH HC02020te: Cholesterol-ester-palm [cytosol] => Cholesterol-ester-palm [extracellular]
- VMH HC02020tr: Cholesterol-ester-palm [endoplasmic reticulum] => Cholesterol-ester-palm [cytosol]
